Reaction: H2O + (NAcGlc-1,6-anhydroNAcMur-L-Ala-D-Glu-DAP-D-Ala-D-Ala)(NAcGlc-1,6-anhydroNAcMur-L-Ala-D-Glu-DAP-D-Ala) <-> NAcGlc-1,6-anhydroNAcMur-L-Ala-D-Glu-DAP-D-Ala-D-Ala + NAcGlc-1,6-anhydroNAcMur-L-Ala-D-Glu-DAP-D-Ala (SABIO-RK)

Escherichia coli: Acting on peptide bonds (peptide hydrolases) (EC 3.4), ampH (P0AD70). Source: AmpH, a bifunctional DD-endopeptidase and DD-carboxypeptidase of Escherichia coli (PMID 22001512).
  (NAcGlc-1,6-anhydroNAcMur-L-Ala-D-Glu-DAP-D-Ala-D-Ala)(NAcGlc-1,6-anhydroNAcMur-L-Ala-D-Glu-DAP-D-Ala) + H2O => NAcGlc-1,6-anhydroNAcMur-L-Ala-D-Glu-DAP-D-Ala + NAcGlc-1,6-anhydroNAcMur-L-Ala-D-Glu-DAP-D-Ala-D-Ala; rate law Michaelis-Menten; recombinant; 37 °C; concentration(unknown compound) 4e-07 M, kcat 0.019 s^-1, Vmax 4.6e-07 ± 1.5e-07 mol s^-1 g^-1, Km((NAcGlc-1,6-anhydroNAcMur-L-Ala-D-Glu-DAP-D-Ala-D-Ala)(NAcGlc-1,6-anhydroNAcMur-L-Ala-D-Glu-DAP-D-Ala)) 2.87e-05 ± 7.5e-06 M, concentration((NAcGlc-1,6-anhydroNAcMur-L-Ala-D-Glu-DAP-D-Ala-D-Ala)(NAcGlc-1,6-anhydroNAcMur-L-Ala-D-Glu-DAP-D-Ala)) 1e-06 to 2e-05 M, kcat/Km((NAcGlc-1,6-anhydroNAcMur-L-Ala-D-Glu-DAP-D-Ala-D-Ala)(NAcGlc-1,6-anhydroNAcMur-L-Ala-D-Glu-DAP-D-Ala)) 660 M^-1 s^-1